Automatic matches of the figure's words to Homo sapiens gene names (unchecked): CASP14, CASP12, CASP1, CASP2, CASP3, CASP4, CASP6, CASP5, CASP10, FASLG, CASP7, CASP9, FADD, FAS, TNF, TNFSF10, CASP8

Caption: Effects of Butyrate on Cell Death Pathway. Butyrate acts both FasL/Fas and TNF-alpha/TRAIL systems of the cell death pathway to cause the formation of DISC, which includes death receptor, FADD and caspase 8, leading to caspase 3 activation and apoptosis. Abbreviations: DISC: death-inducing signaling complex; FADD, Fas-associated protein with death domain; Fas L, ligand of death receptor Fas; TRAIL, tumor necrosis factor-related apoptosis-inducing ligand.
Paper: Effects of Intestinal Microbial–Elaborated Butyrate on Oncogenic Signaling Pathways. Jiezhong Chen, et al. Nutrients. 2019 May;11(5):1026. PMC6566851, Figure 3
Pathway figure: Butyrate on Cell Death Pathway
